GALNT8 (Homo sapiens): relations recorded in Comparative Toxicogenomics Database

GALNT8 is affected by FR900359 [PMID 37730182]; aflatoxin B1 [PMID 30157460]; arsenite(3-) [PMID 23974009]; benzo[a]pyrene [PMID 27901495, 30157460]; benzo[e]pyrene [PMID 30157460]; bis(2-ethylhexyl) phthalate [PMID 31163220]; folic acid [PMID 21867686]; methapyrilene [PMID 30157460]; sunitinib [PMID 31533062].